2,4,5,2',4',5'-hexachlorobiphenyl (part 8 of 20)
Mus musculus, Comparative Toxicogenomics Database, MeSH C014024

- [2,4,4'-trichlorobiphenyl co-treated with 2,5,2',5'-tetrachlorobiphenyl co-treated with 2,4,5,2',5'-pentachlorobiphenyl co-treated with 2,2',3',4,4',5-hexachlorobiphenyl co-treated with 2,4,5,2',4',5'-hexachlorobiphenyl co-treated with PCB 180] results in decreased expression of GGACT mRNA (PMID 25510870)
- [Tetrachlorodibenzodioxin co-treated with 2,4,5,2',4',5'-hexachlorobiphenyl co-treated with Diethylhexyl Phthalate co-treated with bisphenol A] results in decreased expression of GGCT mRNA (PMID 28433925)
- [2,4,4'-trichlorobiphenyl co-treated with 2,5,2',5'-tetrachlorobiphenyl co-treated with 2,4,5,2',5'-pentachlorobiphenyl co-treated with 2,2',3',4,4',5-hexachlorobiphenyl co-treated with 2,4,5,2',4',5'-hexachlorobiphenyl co-treated with PCB 180] results in decreased expression of GGNBP1 mRNA (PMID 25510870)
- [2,4,4'-trichlorobiphenyl co-treated with 2,5,2',5'-tetrachlorobiphenyl co-treated with 2,4,5,2',5'-pentachlorobiphenyl co-treated with 2,2',3',4,4',5-hexachlorobiphenyl co-treated with 2,4,5,2',4',5'-hexachlorobiphenyl co-treated with PCB 180] results in decreased expression of GGT6 mRNA (PMID 25510870)
- [2,4,4'-trichlorobiphenyl co-treated with 2,5,2',5'-tetrachlorobiphenyl co-treated with 2,4,5,2',5'-pentachlorobiphenyl co-treated with 2,2',3',4,4',5-hexachlorobiphenyl co-treated with 2,4,5,2',4',5'-hexachlorobiphenyl co-treated with PCB 180] results in increased expression of GIMAP8 mRNA (PMID 25510870)
- [2,4,4'-trichlorobiphenyl co-treated with 2,5,2',5'-tetrachlorobiphenyl co-treated with 2,4,5,2',5'-pentachlorobiphenyl co-treated with 2,2',3',4,4',5-hexachlorobiphenyl co-treated with 2,4,5,2',4',5'-hexachlorobiphenyl co-treated with PCB 180] results in increased expression of GINS1 mRNA (PMID 25510870)
- [2,4,4'-trichlorobiphenyl co-treated with 2,5,2',5'-tetrachlorobiphenyl co-treated with 2,4,5,2',5'-pentachlorobiphenyl co-treated with 2,2',3',4,4',5-hexachlorobiphenyl co-treated with 2,4,5,2',4',5'-hexachlorobiphenyl co-treated with PCB 180] results in decreased expression of GIPC2 mRNA (PMID 25510870)
- [2,4,4'-trichlorobiphenyl co-treated with 2,5,2',5'-tetrachlorobiphenyl co-treated with 2,4,5,2',5'-pentachlorobiphenyl co-treated with 2,2',3',4,4',5-hexachlorobiphenyl co-treated with 2,4,5,2',4',5'-hexachlorobiphenyl co-treated with PCB 180] results in increased expression of GLCE mRNA (PMID 25510870)
- [2,4,4'-trichlorobiphenyl co-treated with 2,5,2',5'-tetrachlorobiphenyl co-treated with 2,4,5,2',5'-pentachlorobiphenyl co-treated with 2,2',3',4,4',5-hexachlorobiphenyl co-treated with 2,4,5,2',4',5'-hexachlorobiphenyl co-treated with PCB 180] results in increased expression of GLI2 mRNA (PMID 25510870)
- [2,4,4'-trichlorobiphenyl co-treated with 2,5,2',5'-tetrachlorobiphenyl co-treated with 2,4,5,2',5'-pentachlorobiphenyl co-treated with 2,2',3',4,4',5-hexachlorobiphenyl co-treated with 2,4,5,2',4',5'-hexachlorobiphenyl co-treated with PCB 180] results in decreased expression of GLS mRNA (PMID 25510870)
- [2,4,4'-trichlorobiphenyl co-treated with 2,5,2',5'-tetrachlorobiphenyl co-treated with 2,4,5,2',5'-pentachlorobiphenyl co-treated with 2,2',3',4,4',5-hexachlorobiphenyl co-treated with 2,4,5,2',4',5'-hexachlorobiphenyl co-treated with PCB 180] results in decreased expression of GLT1D1 mRNA (PMID 25510870)
- [2,4,4'-trichlorobiphenyl co-treated with 2,5,2',5'-tetrachlorobiphenyl co-treated with 2,4,5,2',5'-pentachlorobiphenyl co-treated with 2,2',3',4,4',5-hexachlorobiphenyl co-treated with 2,4,5,2',4',5'-hexachlorobiphenyl co-treated with PCB 180] results in decreased expression of GLTP mRNA (PMID 25510870)
- [2,4,4'-trichlorobiphenyl co-treated with 2,5,2',5'-tetrachlorobiphenyl co-treated with 2,4,5,2',5'-pentachlorobiphenyl co-treated with 2,2',3',4,4',5-hexachlorobiphenyl co-treated with 2,4,5,2',4',5'-hexachlorobiphenyl co-treated with PCB 180] results in increased expression of GMEB1 mRNA (PMID 25510870)
- [2,4,4'-trichlorobiphenyl co-treated with 2,5,2',5'-tetrachlorobiphenyl co-treated with 2,4,5,2',5'-pentachlorobiphenyl co-treated with 2,2',3',4,4',5-hexachlorobiphenyl co-treated with 2,4,5,2',4',5'-hexachlorobiphenyl co-treated with PCB 180] results in decreased expression of GMPPA mRNA (PMID 25510870)
- [2,4,4'-trichlorobiphenyl co-treated with 2,5,2',5'-tetrachlorobiphenyl co-treated with 2,4,5,2',5'-pentachlorobiphenyl co-treated with 2,2',3',4,4',5-hexachlorobiphenyl co-treated with 2,4,5,2',4',5'-hexachlorobiphenyl co-treated with PCB 180] results in increased expression of GMPS mRNA (PMID 25510870)
- [2,4,4'-trichlorobiphenyl co-treated with 2,5,2',5'-tetrachlorobiphenyl co-treated with 2,4,5,2',5'-pentachlorobiphenyl co-treated with 2,2',3',4,4',5-hexachlorobiphenyl co-treated with 2,4,5,2',4',5'-hexachlorobiphenyl co-treated with PCB 180] results in decreased expression of GNAL mRNA (PMID 25510870)
- [2,4,4'-trichlorobiphenyl co-treated with 2,5,2',5'-tetrachlorobiphenyl co-treated with 2,4,5,2',5'-pentachlorobiphenyl co-treated with 2,2',3',4,4',5-hexachlorobiphenyl co-treated with 2,4,5,2',4',5'-hexachlorobiphenyl co-treated with PCB 180] results in increased expression of GNB3 mRNA (PMID 25510870)
- [2,4,4'-trichlorobiphenyl co-treated with 2,5,2',5'-tetrachlorobiphenyl co-treated with 2,4,5,2',5'-pentachlorobiphenyl co-treated with 2,2',3',4,4',5-hexachlorobiphenyl co-treated with 2,4,5,2',4',5'-hexachlorobiphenyl co-treated with PCB 180] results in decreased expression of GNG13 mRNA (PMID 25510870)
- [2,4,4'-trichlorobiphenyl co-treated with 2,5,2',5'-tetrachlorobiphenyl co-treated with 2,4,5,2',5'-pentachlorobiphenyl co-treated with 2,2',3',4,4',5-hexachlorobiphenyl co-treated with 2,4,5,2',4',5'-hexachlorobiphenyl co-treated with PCB 180] results in decreased expression of GNG7 mRNA (PMID 25510870)
- [2,4,4'-trichlorobiphenyl co-treated with 2,5,2',5'-tetrachlorobiphenyl co-treated with 2,4,5,2',5'-pentachlorobiphenyl co-treated with 2,2',3',4,4',5-hexachlorobiphenyl co-treated with 2,4,5,2',4',5'-hexachlorobiphenyl co-treated with PCB 180] results in decreased expression of GNG8 mRNA (PMID 25510870)
- [2,4,5,2',4',5'-hexachlorobiphenyl co-treated with 2,4,4',5-tetrachlorobiphenyl co-treated with 2,3',4,4',5-pentachlorobiphenyl] affects the expression of GNRH1 protein (PMID 19362103)
- Fulvestrant affects the reaction [2,4,5,2',4',5'-hexachlorobiphenyl affects the expression of GNRH1 protein] (PMID 19362103)
- 2,4,5,2',4',5'-hexachlorobiphenyl promotes the reaction [Tetrachlorodibenzodioxin results in decreased expression of GOT1 mRNA] (PMID 21851831)
- [Dietary Sucrose co-treated with Dietary Fats co-treated with bisphenol A co-treated with Diethylhexyl Phthalate co-treated with Tetrachlorodibenzodioxin co-treated with 2,4,5,2',4',5'-hexachlorobiphenyl] results in increased expression of GOT2 mRNA (PMID 30722647)
- [Tetrachlorodibenzodioxin co-treated with 2,4,5,2',4',5'-hexachlorobiphenyl co-treated with Diethylhexyl Phthalate co-treated with bisphenol A] results in decreased expression of GPAT2 mRNA (PMID 28433925)
- [2,4,4'-trichlorobiphenyl co-treated with 2,5,2',5'-tetrachlorobiphenyl co-treated with 2,4,5,2',5'-pentachlorobiphenyl co-treated with 2,2',3',4,4',5-hexachlorobiphenyl co-treated with 2,4,5,2',4',5'-hexachlorobiphenyl co-treated with PCB 180] results in increased expression of GPC2 mRNA (PMID 25510870)
- [2,4,4'-trichlorobiphenyl co-treated with 2,5,2',5'-tetrachlorobiphenyl co-treated with 2,4,5,2',5'-pentachlorobiphenyl co-treated with 2,2',3',4,4',5-hexachlorobiphenyl co-treated with 2,4,5,2',4',5'-hexachlorobiphenyl co-treated with PCB 180] results in decreased expression of GPC5 mRNA (PMID 25510870)
- Tetrachlorodibenzodioxin inhibits the reaction [2,4,5,2',4',5'-hexachlorobiphenyl results in increased expression of GPD2 mRNA] (PMID 21851831)
- [Dietary Sucrose co-treated with Dietary Fats co-treated with bisphenol A co-treated with Diethylhexyl Phthalate co-treated with Tetrachlorodibenzodioxin co-treated with 2,4,5,2',4',5'-hexachlorobiphenyl] affects the expression of GPER1 mRNA (PMID 30722647)
- [Tetrachlorodibenzodioxin co-treated with 2,4,5,2',4',5'-hexachlorobiphenyl co-treated with Diethylhexyl Phthalate co-treated with bisphenol A co-treated with Dietary Sucrose co-treated with Dietary Fats] results in increased expression of GPER1 mRNA (PMID 32784060)
- [Tetrachlorodibenzodioxin co-treated with 2,4,5,2',4',5'-hexachlorobiphenyl co-treated with Diethylhexyl Phthalate co-treated with bisphenol A] results in decreased expression of GPIHBP1 mRNA (PMID 28433925)
- [2,4,4'-trichlorobiphenyl co-treated with 2,5,2',5'-tetrachlorobiphenyl co-treated with 2,4,5,2',5'-pentachlorobiphenyl co-treated with 2,2',3',4,4',5-hexachlorobiphenyl co-treated with 2,4,5,2',4',5'-hexachlorobiphenyl co-treated with PCB 180] results in decreased expression of GPR137C mRNA (PMID 25510870)
- [2,4,4'-trichlorobiphenyl co-treated with 2,5,2',5'-tetrachlorobiphenyl co-treated with 2,4,5,2',5'-pentachlorobiphenyl co-treated with 2,2',3',4,4',5-hexachlorobiphenyl co-treated with 2,4,5,2',4',5'-hexachlorobiphenyl co-treated with PCB 180] results in decreased expression of GPR165 mRNA (PMID 25510870)
- [2,4,4'-trichlorobiphenyl co-treated with 2,5,2',5'-tetrachlorobiphenyl co-treated with 2,4,5,2',5'-pentachlorobiphenyl co-treated with 2,2',3',4,4',5-hexachlorobiphenyl co-treated with 2,4,5,2',4',5'-hexachlorobiphenyl co-treated with PCB 180] results in decreased expression of GPR37 mRNA (PMID 25510870)
- [2,4,4'-trichlorobiphenyl co-treated with 2,5,2',5'-tetrachlorobiphenyl co-treated with 2,4,5,2',5'-pentachlorobiphenyl co-treated with 2,2',3',4,4',5-hexachlorobiphenyl co-treated with 2,4,5,2',4',5'-hexachlorobiphenyl co-treated with PCB 180] results in decreased expression of GPR75 mRNA (PMID 25510870)
- [2,4,4'-trichlorobiphenyl co-treated with 2,5,2',5'-tetrachlorobiphenyl co-treated with 2,4,5,2',5'-pentachlorobiphenyl co-treated with 2,2',3',4,4',5-hexachlorobiphenyl co-treated with 2,4,5,2',4',5'-hexachlorobiphenyl co-treated with PCB 180] results in increased expression of GPR82 mRNA (PMID 25510870)
- [2,4,4'-trichlorobiphenyl co-treated with 2,5,2',5'-tetrachlorobiphenyl co-treated with 2,4,5,2',5'-pentachlorobiphenyl co-treated with 2,2',3',4,4',5-hexachlorobiphenyl co-treated with 2,4,5,2',4',5'-hexachlorobiphenyl co-treated with PCB 180] results in increased expression of GPR88 mRNA (PMID 25510870)
- [2,4,4'-trichlorobiphenyl co-treated with 2,5,2',5'-tetrachlorobiphenyl co-treated with 2,4,5,2',5'-pentachlorobiphenyl co-treated with 2,2',3',4,4',5-hexachlorobiphenyl co-treated with 2,4,5,2',4',5'-hexachlorobiphenyl co-treated with PCB 180] results in decreased expression of GPRC5B mRNA (PMID 25510870)
- [2,4,4'-trichlorobiphenyl co-treated with 2,5,2',5'-tetrachlorobiphenyl co-treated with 2,4,5,2',5'-pentachlorobiphenyl co-treated with 2,2',3',4,4',5-hexachlorobiphenyl co-treated with 2,4,5,2',4',5'-hexachlorobiphenyl co-treated with PCB 180] results in decreased expression of GPRC5C mRNA (PMID 25510870)
- [2,4,4'-trichlorobiphenyl co-treated with 2,5,2',5'-tetrachlorobiphenyl co-treated with 2,4,5,2',5'-pentachlorobiphenyl co-treated with 2,2',3',4,4',5-hexachlorobiphenyl co-treated with 2,4,5,2',4',5'-hexachlorobiphenyl co-treated with PCB 180] results in increased expression of GPRIN3 mRNA (PMID 25510870)
- Tetrachlorodibenzodioxin promotes the reaction [2,4,5,2',4',5'-hexachlorobiphenyl results in increased expression of GPX2 mRNA] (PMID 21851831)
- [2,4,4'-trichlorobiphenyl co-treated with 2,5,2',5'-tetrachlorobiphenyl co-treated with 2,4,5,2',5'-pentachlorobiphenyl co-treated with 2,2',3',4,4',5-hexachlorobiphenyl co-treated with 2,4,5,2',4',5'-hexachlorobiphenyl co-treated with PCB 180] results in decreased expression of GPX4 mRNA (PMID 25510870)
- [2,4,4'-trichlorobiphenyl co-treated with 2,5,2',5'-tetrachlorobiphenyl co-treated with 2,4,5,2',5'-pentachlorobiphenyl co-treated with 2,2',3',4,4',5-hexachlorobiphenyl co-treated with 2,4,5,2',4',5'-hexachlorobiphenyl co-treated with PCB 180] results in decreased expression of GPX6 mRNA (PMID 25510870)
- [2,4,4'-trichlorobiphenyl co-treated with 2,5,2',5'-tetrachlorobiphenyl co-treated with 2,4,5,2',5'-pentachlorobiphenyl co-treated with 2,2',3',4,4',5-hexachlorobiphenyl co-treated with 2,4,5,2',4',5'-hexachlorobiphenyl co-treated with PCB 180] results in decreased expression of GRAMD2A mRNA (PMID 25510870)
- [2,4,4'-trichlorobiphenyl co-treated with 2,5,2',5'-tetrachlorobiphenyl co-treated with 2,4,5,2',5'-pentachlorobiphenyl co-treated with 2,2',3',4,4',5-hexachlorobiphenyl co-treated with 2,4,5,2',4',5'-hexachlorobiphenyl co-treated with PCB 180] results in increased expression of GRAP2 mRNA (PMID 25510870)
- [Tetrachlorodibenzodioxin co-treated with 2,4,5,2',4',5'-hexachlorobiphenyl co-treated with Diethylhexyl Phthalate co-treated with bisphenol A] results in decreased expression of GRB14 mRNA (PMID 28433925)
- [2,4,4'-trichlorobiphenyl co-treated with 2,5,2',5'-tetrachlorobiphenyl co-treated with 2,4,5,2',5'-pentachlorobiphenyl co-treated with 2,2',3',4,4',5-hexachlorobiphenyl co-treated with 2,4,5,2',4',5'-hexachlorobiphenyl co-treated with PCB 180] results in increased expression of GREB1 mRNA (PMID 25510870)
- [3,4,5,3',4'-pentachlorobiphenyl co-treated with 2,4,5,2',4',5'-hexachlorobiphenyl co-treated with Diethylnitrosamine] results in increased expression of GRHPR protein (PMID 23457121)
- [2,4,4'-trichlorobiphenyl co-treated with 2,5,2',5'-tetrachlorobiphenyl co-treated with 2,4,5,2',5'-pentachlorobiphenyl co-treated with 2,2',3',4,4',5-hexachlorobiphenyl co-treated with 2,4,5,2',4',5'-hexachlorobiphenyl co-treated with PCB 180] results in decreased expression of GRIN2A mRNA (PMID 25510870)
- [2,4,4'-trichlorobiphenyl co-treated with 2,5,2',5'-tetrachlorobiphenyl co-treated with 2,4,5,2',5'-pentachlorobiphenyl co-treated with 2,2',3',4,4',5-hexachlorobiphenyl co-treated with 2,4,5,2',4',5'-hexachlorobiphenyl co-treated with PCB 180] results in increased expression of GRIN2B mRNA (PMID 25510870)
- [2,4,4'-trichlorobiphenyl co-treated with 2,5,2',5'-tetrachlorobiphenyl co-treated with 2,4,5,2',5'-pentachlorobiphenyl co-treated with 2,2',3',4,4',5-hexachlorobiphenyl co-treated with 2,4,5,2',4',5'-hexachlorobiphenyl co-treated with PCB 180] results in decreased expression of GRIN2C mRNA (PMID 25510870)
- [2,4,4'-trichlorobiphenyl co-treated with 2,5,2',5'-tetrachlorobiphenyl co-treated with 2,4,5,2',5'-pentachlorobiphenyl co-treated with 2,2',3',4,4',5-hexachlorobiphenyl co-treated with 2,4,5,2',4',5'-hexachlorobiphenyl co-treated with PCB 180] results in increased expression of GRK3 mRNA (PMID 25510870)
- [2,4,4'-trichlorobiphenyl co-treated with 2,5,2',5'-tetrachlorobiphenyl co-treated with 2,4,5,2',5'-pentachlorobiphenyl co-treated with 2,2',3',4,4',5-hexachlorobiphenyl co-treated with 2,4,5,2',4',5'-hexachlorobiphenyl co-treated with PCB 180] results in decreased expression of GRM5 mRNA (PMID 25510870)
- [2,4,4'-trichlorobiphenyl co-treated with 2,5,2',5'-tetrachlorobiphenyl co-treated with 2,4,5,2',5'-pentachlorobiphenyl co-treated with 2,2',3',4,4',5-hexachlorobiphenyl co-treated with 2,4,5,2',4',5'-hexachlorobiphenyl co-treated with PCB 180] results in increased expression of GSDMA2 mRNA (PMID 25510870)
- 2,4,5,2',4',5'-hexachlorobiphenyl affects the reaction [NR1I2 protein affects the expression of GSS mRNA] (PMID 32352317)
- 2,4,5,2',4',5'-hexachlorobiphenyl promotes the reaction [Tetrachlorodibenzodioxin results in increased expression of GSTA2 mRNA] (PMID 21851831)
- Tetrachlorodibenzodioxin promotes the reaction [2,4,5,2',4',5'-hexachlorobiphenyl results in increased expression of GSTA2 mRNA] (PMID 21851831)
- [2,4,4'-trichlorobiphenyl co-treated with 2,5,2',5'-tetrachlorobiphenyl co-treated with 2,4,5,2',5'-pentachlorobiphenyl co-treated with 2,2',3',4,4',5-hexachlorobiphenyl co-treated with 2,4,5,2',4',5'-hexachlorobiphenyl co-treated with PCB 180] results in decreased expression of GSTA4 mRNA (PMID 25510870)
- [2,4,5,2',4',5'-hexachlorobiphenyl co-treated with Diethylnitrosamine] results in increased expression of GSTM1 protein (PMID 23457121)
- [Tetrachlorodibenzodioxin co-treated with 2,4,5,2',4',5'-hexachlorobiphenyl co-treated with Diethylhexyl Phthalate co-treated with bisphenol A] results in decreased expression of GSTM1 mRNA (PMID 28433925)
- [Tetrachlorodibenzodioxin co-treated with 2,4,5,2',4',5'-hexachlorobiphenyl co-treated with Diethylhexyl Phthalate co-treated with bisphenol A] results in decreased expression of GSTM2 mRNA (PMID 28433925)
- [2,4,5,2',4',5'-hexachlorobiphenyl co-treated with Diethylnitrosamine] results in increased expression of GSTM3 mRNA (PMID 23457121)
- [Tetrachlorodibenzodioxin co-treated with 2,4,5,2',4',5'-hexachlorobiphenyl co-treated with Diethylhexyl Phthalate co-treated with bisphenol A] results in decreased expression of GSTM3 mRNA (PMID 28433925)
- 2,4,5,2',4',5'-hexachlorobiphenyl promotes the reaction [Tetrachlorodibenzodioxin results in increased expression of GSTM4 mRNA] (PMID 21851831)
- [Tetrachlorodibenzodioxin co-treated with 2,4,5,2',4',5'-hexachlorobiphenyl co-treated with Diethylhexyl Phthalate co-treated with bisphenol A] results in decreased expression of GSTM4 mRNA (PMID 28433925)
- Tetrachlorodibenzodioxin promotes the reaction [2,4,5,2',4',5'-hexachlorobiphenyl results in increased expression of GSTM4 mRNA] (PMID 21851831)
- [Tetrachlorodibenzodioxin co-treated with 2,4,5,2',4',5'-hexachlorobiphenyl co-treated with Diethylhexyl Phthalate co-treated with bisphenol A] results in decreased expression of GSTM5 mRNA (PMID 28433925)
- [Tetrachlorodibenzodioxin co-treated with 2,4,5,2',4',5'-hexachlorobiphenyl co-treated with Diethylhexyl Phthalate co-treated with bisphenol A] results in decreased expression of GSTM6 mRNA (PMID 28433925)
- [Tetrachlorodibenzodioxin co-treated with 2,4,5,2',4',5'-hexachlorobiphenyl co-treated with Diethylhexyl Phthalate co-treated with bisphenol A] results in decreased expression of GSTM7 mRNA (PMID 28433925)
- 2,4,5,2',4',5'-hexachlorobiphenyl affects the reaction [NR1I2 protein affects the expression of GSTP3 mRNA] (PMID 32352317)
- [2,4,4'-trichlorobiphenyl co-treated with 2,5,2',5'-tetrachlorobiphenyl co-treated with 2,4,5,2',5'-pentachlorobiphenyl co-treated with 2,2',3',4,4',5-hexachlorobiphenyl co-treated with 2,4,5,2',4',5'-hexachlorobiphenyl co-treated with PCB 180] results in decreased expression of GSTT2 mRNA (PMID 25510870)
- [2,4,4'-trichlorobiphenyl co-treated with 2,5,2',5'-tetrachlorobiphenyl co-treated with 2,4,5,2',5'-pentachlorobiphenyl co-treated with 2,2',3',4,4',5-hexachlorobiphenyl co-treated with 2,4,5,2',4',5'-hexachlorobiphenyl co-treated with PCB 180] results in decreased expression of GTF2A1 mRNA (PMID 25510870)
- [2,4,4'-trichlorobiphenyl co-treated with 2,5,2',5'-tetrachlorobiphenyl co-treated with 2,4,5,2',5'-pentachlorobiphenyl co-treated with 2,2',3',4,4',5-hexachlorobiphenyl co-treated with 2,4,5,2',4',5'-hexachlorobiphenyl co-treated with PCB 180] results in increased expression of GTSE1 mRNA (PMID 25510870)
- [2,4,4'-trichlorobiphenyl co-treated with 2,5,2',5'-tetrachlorobiphenyl co-treated with 2,4,5,2',5'-pentachlorobiphenyl co-treated with 2,2',3',4,4',5-hexachlorobiphenyl co-treated with 2,4,5,2',4',5'-hexachlorobiphenyl co-treated with PCB 180] results in decreased expression of GUCA1A mRNA (PMID 25510870)
- [2,4,4'-trichlorobiphenyl co-treated with 2,5,2',5'-tetrachlorobiphenyl co-treated with 2,4,5,2',5'-pentachlorobiphenyl co-treated with 2,2',3',4,4',5-hexachlorobiphenyl co-treated with 2,4,5,2',4',5'-hexachlorobiphenyl co-treated with PCB 180] results in increased expression of GVIN1 mRNA (PMID 25510870)
- [2,4,4'-trichlorobiphenyl co-treated with 2,5,2',5'-tetrachlorobiphenyl co-treated with 2,4,5,2',5'-pentachlorobiphenyl co-treated with 2,2',3',4,4',5-hexachlorobiphenyl co-treated with 2,4,5,2',4',5'-hexachlorobiphenyl co-treated with PCB 180] results in decreased expression of H2-AA mRNA (PMID 25510870)
- [2,4,4'-trichlorobiphenyl co-treated with 2,5,2',5'-tetrachlorobiphenyl co-treated with 2,4,5,2',5'-pentachlorobiphenyl co-treated with 2,2',3',4,4',5-hexachlorobiphenyl co-treated with 2,4,5,2',4',5'-hexachlorobiphenyl co-treated with PCB 180] results in decreased expression of H2AC19 mRNA (PMID 25510870)
- [2,4,4'-trichlorobiphenyl co-treated with 2,5,2',5'-tetrachlorobiphenyl co-treated with 2,4,5,2',5'-pentachlorobiphenyl co-treated with 2,2',3',4,4',5-hexachlorobiphenyl co-treated with 2,4,5,2',4',5'-hexachlorobiphenyl co-treated with PCB 180] results in decreased expression of H2AC21 mRNA (PMID 25510870)
- 2,4,5,2',4',5'-hexachlorobiphenyl inhibits the reaction [Tetrachlorodibenzodioxin results in increased expression of H2-DMA mRNA] (PMID 21851831)
- [2,4,4'-trichlorobiphenyl co-treated with 2,5,2',5'-tetrachlorobiphenyl co-treated with 2,4,5,2',5'-pentachlorobiphenyl co-treated with 2,2',3',4,4',5-hexachlorobiphenyl co-treated with 2,4,5,2',4',5'-hexachlorobiphenyl co-treated with PCB 180] results in decreased expression of H2-DMB1 mRNA (PMID 25510870)
- 2,4,5,2',4',5'-hexachlorobiphenyl inhibits the reaction [Tetrachlorodibenzodioxin results in increased expression of H2-DMB1 mRNA] (PMID 21851831)
- 2,4,5,2',4',5'-hexachlorobiphenyl inhibits the reaction [Tetrachlorodibenzodioxin results in increased expression of H2-EB1 mRNA] (PMID 21851831)
- [2,4,4'-trichlorobiphenyl co-treated with 2,5,2',5'-tetrachlorobiphenyl co-treated with 2,4,5,2',5'-pentachlorobiphenyl co-treated with 2,2',3',4,4',5-hexachlorobiphenyl co-treated with 2,4,5,2',4',5'-hexachlorobiphenyl co-treated with PCB 180] results in increased expression of H2-EB2 mRNA (PMID 25510870)
- [2,4,4'-trichlorobiphenyl co-treated with 2,5,2',5'-tetrachlorobiphenyl co-treated with 2,4,5,2',5'-pentachlorobiphenyl co-treated with 2,2',3',4,4',5-hexachlorobiphenyl co-treated with 2,4,5,2',4',5'-hexachlorobiphenyl co-treated with PCB 180] results in increased expression of H2-M5 mRNA (PMID 25510870)
- [2,4,4'-trichlorobiphenyl co-treated with 2,5,2',5'-tetrachlorobiphenyl co-treated with 2,4,5,2',5'-pentachlorobiphenyl co-treated with 2,2',3',4,4',5-hexachlorobiphenyl co-treated with 2,4,5,2',4',5'-hexachlorobiphenyl co-treated with PCB 180] results in decreased expression of H2-OB mRNA (PMID 25510870)
- [2,4,4'-trichlorobiphenyl co-treated with 2,5,2',5'-tetrachlorobiphenyl co-treated with 2,4,5,2',5'-pentachlorobiphenyl co-treated with 2,2',3',4,4',5-hexachlorobiphenyl co-treated with 2,4,5,2',4',5'-hexachlorobiphenyl co-treated with PCB 180] results in decreased expression of H2-Q10 mRNA (PMID 25510870)
- [2,4,4'-trichlorobiphenyl co-treated with 2,5,2',5'-tetrachlorobiphenyl co-treated with 2,4,5,2',5'-pentachlorobiphenyl co-treated with 2,2',3',4,4',5-hexachlorobiphenyl co-treated with 2,4,5,2',4',5'-hexachlorobiphenyl co-treated with PCB 180] results in increased expression of H3C1 mRNA (PMID 25510870)
- [2,4,4'-trichlorobiphenyl co-treated with 2,5,2',5'-tetrachlorobiphenyl co-treated with 2,4,5,2',5'-pentachlorobiphenyl co-treated with 2,2',3',4,4',5-hexachlorobiphenyl co-treated with 2,4,5,2',4',5'-hexachlorobiphenyl co-treated with PCB 180] results in decreased expression of H4C9 mRNA (PMID 25510870)
- [2,4,4'-trichlorobiphenyl co-treated with 2,5,2',5'-tetrachlorobiphenyl co-treated with 2,4,5,2',5'-pentachlorobiphenyl co-treated with 2,2',3',4,4',5-hexachlorobiphenyl co-treated with 2,4,5,2',4',5'-hexachlorobiphenyl co-treated with PCB 180] results in increased expression of HAS2 mRNA (PMID 25510870)
- [2,4,4'-trichlorobiphenyl co-treated with 2,5,2',5'-tetrachlorobiphenyl co-treated with 2,4,5,2',5'-pentachlorobiphenyl co-treated with 2,2',3',4,4',5-hexachlorobiphenyl co-treated with 2,4,5,2',4',5'-hexachlorobiphenyl co-treated with PCB 180] results in increased expression of HASPIN mRNA (PMID 25510870)
- [2,4,4'-trichlorobiphenyl co-treated with 2,5,2',5'-tetrachlorobiphenyl co-treated with 2,4,5,2',5'-pentachlorobiphenyl co-treated with 2,2',3',4,4',5-hexachlorobiphenyl co-treated with 2,4,5,2',4',5'-hexachlorobiphenyl co-treated with PCB 180] results in increased expression of HCFC1 mRNA (PMID 25510870)
- [2,4,4'-trichlorobiphenyl co-treated with 2,5,2',5'-tetrachlorobiphenyl co-treated with 2,4,5,2',5'-pentachlorobiphenyl co-treated with 2,2',3',4,4',5-hexachlorobiphenyl co-treated with 2,4,5,2',4',5'-hexachlorobiphenyl co-treated with PCB 180] results in increased expression of HCN3 mRNA (PMID 25510870)
- [2,4,4'-trichlorobiphenyl co-treated with 2,5,2',5'-tetrachlorobiphenyl co-treated with 2,4,5,2',5'-pentachlorobiphenyl co-treated with 2,2',3',4,4',5-hexachlorobiphenyl co-treated with 2,4,5,2',4',5'-hexachlorobiphenyl co-treated with PCB 180] results in decreased expression of HCRTR1 mRNA (PMID 25510870)
- [2,4,4'-trichlorobiphenyl co-treated with 2,5,2',5'-tetrachlorobiphenyl co-treated with 2,4,5,2',5'-pentachlorobiphenyl co-treated with 2,2',3',4,4',5-hexachlorobiphenyl co-treated with 2,4,5,2',4',5'-hexachlorobiphenyl co-treated with PCB 180] results in decreased expression of HDHD2 mRNA (PMID 25510870)
- [2,4,4'-trichlorobiphenyl co-treated with 2,5,2',5'-tetrachlorobiphenyl co-treated with 2,4,5,2',5'-pentachlorobiphenyl co-treated with 2,2',3',4,4',5-hexachlorobiphenyl co-treated with 2,4,5,2',4',5'-hexachlorobiphenyl co-treated with PCB 180] results in decreased expression of HDHD3 mRNA (PMID 25510870)
- [2,4,4'-trichlorobiphenyl co-treated with 2,5,2',5'-tetrachlorobiphenyl co-treated with 2,4,5,2',5'-pentachlorobiphenyl co-treated with 2,2',3',4,4',5-hexachlorobiphenyl co-treated with 2,4,5,2',4',5'-hexachlorobiphenyl co-treated with PCB 180] results in increased expression of HELZ2 mRNA (PMID 25510870)
- [2,4,4'-trichlorobiphenyl co-treated with 2,5,2',5'-tetrachlorobiphenyl co-treated with 2,4,5,2',5'-pentachlorobiphenyl co-treated with 2,2',3',4,4',5-hexachlorobiphenyl co-treated with 2,4,5,2',4',5'-hexachlorobiphenyl co-treated with PCB 180] results in decreased expression of HES3 mRNA (PMID 25510870)
- [2,4,4'-trichlorobiphenyl co-treated with 2,5,2',5'-tetrachlorobiphenyl co-treated with 2,4,5,2',5'-pentachlorobiphenyl co-treated with 2,2',3',4,4',5-hexachlorobiphenyl co-treated with 2,4,5,2',4',5'-hexachlorobiphenyl co-treated with PCB 180] results in decreased expression of HINT2 mRNA (PMID 25510870)
- [2,4,4'-trichlorobiphenyl co-treated with 2,5,2',5'-tetrachlorobiphenyl co-treated with 2,4,5,2',5'-pentachlorobiphenyl co-treated with 2,2',3',4,4',5-hexachlorobiphenyl co-treated with 2,4,5,2',4',5'-hexachlorobiphenyl co-treated with PCB 180] results in increased expression of HIRIP3 mRNA (PMID 25510870)
- [2,4,4'-trichlorobiphenyl co-treated with 2,5,2',5'-tetrachlorobiphenyl co-treated with 2,4,5,2',5'-pentachlorobiphenyl co-treated with 2,2',3',4,4',5-hexachlorobiphenyl co-treated with 2,4,5,2',4',5'-hexachlorobiphenyl co-treated with PCB 180] results in increased expression of HIVEP1 mRNA (PMID 25510870)
- [2,4,4'-trichlorobiphenyl co-treated with 2,5,2',5'-tetrachlorobiphenyl co-treated with 2,4,5,2',5'-pentachlorobiphenyl co-treated with 2,2',3',4,4',5-hexachlorobiphenyl co-treated with 2,4,5,2',4',5'-hexachlorobiphenyl co-treated with PCB 180] results in increased expression of HJURP mRNA (PMID 25510870)
- [2,4,4'-trichlorobiphenyl co-treated with 2,5,2',5'-tetrachlorobiphenyl co-treated with 2,4,5,2',5'-pentachlorobiphenyl co-treated with 2,2',3',4,4',5-hexachlorobiphenyl co-treated with 2,4,5,2',4',5'-hexachlorobiphenyl co-treated with PCB 180] results in decreased expression of HJV mRNA (PMID 25510870)
- [2,4,4'-trichlorobiphenyl co-treated with 2,5,2',5'-tetrachlorobiphenyl co-treated with 2,4,5,2',5'-pentachlorobiphenyl co-treated with 2,2',3',4,4',5-hexachlorobiphenyl co-treated with 2,4,5,2',4',5'-hexachlorobiphenyl co-treated with PCB 180] results in decreased expression of HMGA1 mRNA (PMID 25510870)
- [2,4,4'-trichlorobiphenyl co-treated with 2,5,2',5'-tetrachlorobiphenyl co-treated with 2,4,5,2',5'-pentachlorobiphenyl co-treated with 2,2',3',4,4',5-hexachlorobiphenyl co-treated with 2,4,5,2',4',5'-hexachlorobiphenyl co-treated with PCB 180] results in increased expression of HMGB2 mRNA (PMID 25510870)
- [2,4,4'-trichlorobiphenyl co-treated with 2,5,2',5'-tetrachlorobiphenyl co-treated with 2,4,5,2',5'-pentachlorobiphenyl co-treated with 2,2',3',4,4',5-hexachlorobiphenyl co-treated with 2,4,5,2',4',5'-hexachlorobiphenyl co-treated with PCB 180] results in increased expression of HMGB3 mRNA (PMID 25510870)
- [Dietary Sucrose co-treated with Dietary Fats co-treated with bisphenol A co-treated with Diethylhexyl Phthalate co-treated with Tetrachlorodibenzodioxin co-treated with 2,4,5,2',4',5'-hexachlorobiphenyl] results in decreased expression of HMGCR mRNA (PMID 30722647)
- [Tetrachlorodibenzodioxin co-treated with bisphenol A co-treated with 2,4,5,2',4',5'-hexachlorobiphenyl co-treated with Diethylhexyl Phthalate] inhibits the reaction [Dietary Fats results in decreased expression of HMGCR mRNA] (PMID 23756648)
- [Tetrachlorodibenzodioxin co-treated with 2,4,5,2',4',5'-hexachlorobiphenyl co-treated with Diethylhexyl Phthalate co-treated with bisphenol A] results in decreased expression of HMGCS1 mRNA (PMID 28433925)
- [2,4,4'-trichlorobiphenyl co-treated with 2,5,2',5'-tetrachlorobiphenyl co-treated with 2,4,5,2',5'-pentachlorobiphenyl co-treated with 2,2',3',4,4',5-hexachlorobiphenyl co-treated with 2,4,5,2',4',5'-hexachlorobiphenyl co-treated with PCB 180] results in increased expression of HMMR mRNA (PMID 25510870)
- [2,4,4'-trichlorobiphenyl co-treated with 2,5,2',5'-tetrachlorobiphenyl co-treated with 2,4,5,2',5'-pentachlorobiphenyl co-treated with 2,2',3',4,4',5-hexachlorobiphenyl co-treated with 2,4,5,2',4',5'-hexachlorobiphenyl co-treated with PCB 180] results in decreased expression of HNF1A mRNA (PMID 25510870)
